Fluorouracil
Bos taurus, Comparative Toxicogenomics Database, MeSH D005472

Effects on cell and tissue processes:
- Fluorouracil results in decreased cell population proliferation, in Cornea, Endothelial Cells, Cell Line (PMID 19136700)
